ModelSEED biochemistry: EC 5.3.-

3 reactions.

3-(2-propenoic acid)-4,6-hydroxy cyclohexa-2,5-dienone => 3,4,6-trihydroxy-cis-cinnamate
  RXN-8334.c, rxn24824; EC 5.3.-.-; MetaCyc RXN-8334
3-(2-propenoic acid)-4,6-hydroxy cyclohexa-2,5-dienone => 3,4,6-trihydroxy-cis-cinnamate
  RXN-8334, rxn33458; EC 5.3.-.-; MetaCyc RXN-8334; obsolete duplicate of rxn24824, rxn33721
3-(2-propenoic acid)-4,6-hydroxy cyclohexa-2,5-dienone => 3,4,6-trihydroxy-cis-cinnamate
  RXN-8334, rxn33721; EC 5.3.-.-; MetaCyc RXN-8334; obsolete duplicate of rxn24824, rxn33458